Ischemic stroke and role of EVs: Decreased cerebral blood flow because of occlusion of a cerebral artery leads to an OGD environment, resulting in a mismatch between the energy supply and demand in the brain cells
Harnessing extracellular vesicles for ischemic stroke management. Khan Haroon, et al. Regen Biomater. 2026;13(NA). PMC13082904, F2

Mechanism of ischemic stroke and role of EVs: Decreased cerebral blood flow because of occlusion of a cerebral artery leads to an OGD environment, resulting in a mismatch between the energy supply and demand in the brain cells. The OGD condition triggers a series of biochemical reactions. (A) Excitotoxicity: Energy mismatch causes increased release of glutamate, which leads to overactivation of eNMDARs and subsequent influx of calcium ions into neurons. The over activation of eNMDARs activate toxic signaling and excessive ROS generation. (B) BBB dysfunction: Direct damage caused by OGD, which activates immune and inflammatory response. (C) Loss of energy also leads to mitochondrial dysfunction. Mitochondria release cytochrome C and active caspase pathways leading to DNA and proteins damage. (D) Neuronal death: Autophagy is programmed cellular death while during OGD condition, overactivation of autophagy leads to neuronal death
